Organism: Homo sapiens

Regulation collected from pathway and interaction resources:
1. CDK5 (Cyclin-dependent kinase 5) activates [this gene product] [HPRD, PhosphoSite, REACH, SIGNOR, Sparser, iPTMnet; PMID 18003833, 16611631, 22279220, 27392015, 28502042, 32655376]
2. FYN (Tyrosine-protein kinase Fyn) acts on [this gene product] [HPRD, PhosphoSite, REACH, Sparser, iPTMnet; PMID 20506281, 32655376, 33449368]
3. DYRK2 (Dual specificity tyrosine-phosphorylation-regulated kinase 2) acts on [this gene product] [HPRD, PhosphoSite, Sparser, iPTMnet; PMID 16611631, 32655376]
4. AURKA (Aurora kinase A) acts on [this gene product] [PhosphoSite, iPTMnet; PMID 19799413]
5. CAMKK1 (Calcium/calmodulin-dependent protein kinase kinase 1) activates [this gene product] [SPIKE; PMID 18695047]
6. GSK3B (Glycogen synthase kinase-3 beta) activates [this gene product] [Reactome, SIGNOR, iPTMnet; PMID 16611631]
7. PINK1 (Serine/threonine-protein kinase PINK1, mitochondrial) inhibits [this gene product] [SPIKE; PMID 19492085]
8. ROCK1 (Rho-associated protein kinase 1) acts on [this gene product] [HPRD, PhosphoPoint; PMID 12482610]
9. Signalling regulators without a cited paper, each acts on [this gene product]: CDK2 [HPRD, PhosphoSite, iPTMnet]
10. CEBPA (CCAAT/enhancer-binding protein alpha) induces transcription of [this gene product] [ExTRI, JASPAR, NTNU.Curated, PAZAR, TFactS, TRRUST, DoRothEA confidence A; PMID 18524846]
11. NFKB1 (Nuclear factor NF-kappa-B p105 subunit) induces transcription of [this gene product] [DoRothEA-A, HTRI, HTRIdb, IntAct, TRRUST, DoRothEA confidence A; PMID 18782567]
12. SP1 (Transcription factor Sp1) represses transcription of [this gene product] [ExTRI, HOCOMOCO, TFactS, TRRUST, DoRothEA confidence A; PMID 18524846]
13. Phosphorylation at Thr101 by AURKA [PhosphoSite]
14. Phosphorylation at Thr102 by AURKA [PhosphoSite]
15. Phosphorylation at Thr215 by AURKA [PhosphoSite]
16. Phosphorylation at Thr216 by AURKA [PhosphoSite]
17. Phosphorylation at Tyr504 by FYN [PhosphoSite, REACH, Sparser; PMID 20506281, 32655376, 33449368]
18. Phosphorylation at Thr509 by CDK5 [PhosphoSite, REACH, SIGNOR, Sparser; PMID 16611631, 18003833, 28502042, 32655376]; GSK3B [Reactome, SIGNOR; PMID 16611631]; CDK2 [PhosphoSite]
19. Phosphorylation at Thr514 by GSK3B [Reactome, SIGNOR; PMID 16611631]
20. Phosphorylation at Ser518 by GSK3B [Reactome, SIGNOR; PMID 16611631]
21. Phosphorylation at Ser522 by CDK5 [PhosphoSite, REACH, SIGNOR, Sparser; PMID 18003833, 22279220, 27392015, 28502042, 32655376]; DYRK2 [PhosphoSite, Sparser; PMID 16611631, 32655376]
22. Phosphorylation at Tyr618 by FYN [HPRD, PhosphoSite]
23. Phosphorylation at Thr623 by CDK5 [HPRD, PhosphoSite]; CDK2 [HPRD, PhosphoSite]
24. Phosphorylation at Ser636 by CDK5 [HPRD, PhosphoSite]; DYRK2 [HPRD, PhosphoSite]
25. Binding partners, no direction known: AGR2 [HPRD, SPIKE; PMID 16169070, 16713569]; ALDH2 [HPRD, SPIKE; PMID 16169070]; AP3M1 [HuRI, IntAct; PMID 25416956, 32296183]; ARL15 [HPRD, SPIKE; PMID 16169070]; AXIN1 [HPRD, Lit-BM-17, SPIKE; PMID 16169070]; BTBD2 [HPRD, SPIKE; PMID 16169070]; CCL18 [HPRD, InnateDB, SPIKE; PMID 16169070]; CCT7 [HPRD, SPIKE; PMID 16169070]; CDK5RAP2 [HPRD, SPIKE; PMID 16169070]; CDK5RAP3 [HPRD, SPIKE; PMID 16169070]; DDX18 [HPRD, SPIKE; PMID 16169070]; DPYSL2 [HPRD, HuRI, IntAct, Lit-BM-17; PMID 12482610, 21900206, 24722188, 32296183]; DPYSL3 [HINT, HuRI, IntAct; PMID 33961781, 25416956, 32296183]; EEF1D [HPRD, SPIKE; PMID 16169070]; EIF2S2 [HPRD, SPIKE; PMID 16169070]; EPN1 [HPRD, SPIKE; PMID 16169070]; FAS [HPRD, SPIKE; PMID 16169070]; FTH1 [HPRD, SPIKE; PMID 16169070]; FUBP1 [HPRD, SPIKE; PMID 16169070]; FXR1 [HPRD, SPIKE; PMID 16169070]; HMGB1 [HPRD, SPIKE; PMID 16169070]; HNRNPH1 [HPRD, SPIKE; PMID 16169070]; HNRNPH3 [HPRD, SPIKE; PMID 16169070]; HNRNPUL1 [HPRD, SPIKE; PMID 16169070]; HSPE1 [HPRD, SPIKE; PMID 16169070]; HTT [HPRD, IntAct, Lit-BM-17, SPIKE; PMID 15383276, 32814053, 16713569]; IL33 [HPRD, SPIKE; PMID 16169070]; KLHL20 [HPRD, SPIKE; PMID 16169070]; LRRC1 [HPRD, SPIKE; PMID 16169070]; LSM2 [HPRD, SPIKE; PMID 16169070]
26. Binding partners, no direction known: MCM3AP [HPRD, SPIKE; PMID 16169070]; MOB4 [HPRD, SPIKE; PMID 16169070]; MRPS12 [HPRD, SPIKE; PMID 16169070]; NAT9 [HPRD, SPIKE; PMID 16169070]; NDUFV2 [HPRD, SPIKE; PMID 16169070]; NVL [HPRD, SPIKE; PMID 16169070]; PAFAH1B3 [HPRD, SPIKE; PMID 16169070]; PFN1 [HPRD, SPIKE; PMID 16169070]; PLA2G2A [HPRD, SPIKE; PMID 16169070]; PMF1 [HPRD, SPIKE; PMID 16169070]; PPP1R8 [HPRD, SPIKE; PMID 16169070]; PSMD11 [HPRD, SPIKE; PMID 16169070]; RGL2 [HPRD, SPIKE; PMID 16169070]; RPA2 [HPRD, SPIKE; PMID 16169070]; RTN4 [HPRD, SPIKE; PMID 16169070]; SAT1 [HPRD, SPIKE; PMID 16169070]; SEPHS1 [HPRD, SPIKE; PMID 16169070]; SERPINB9 [HPRD, SPIKE; PMID 16169070]; SNRPG [HPRD, SPIKE; PMID 16169070]; TFG [HPRD, SPIKE; PMID 16169070]; TK1 [HPRD, Lit-BM-17, SPIKE; PMID 16169070, 21900206]; TRIP13 [HPRD, SPIKE; PMID 16169070]; UBE2B [HPRD, SPIKE; PMID 16169070]; VIM [HPRD, IntAct, Lit-BM-17, SPIKE; PMID 15383276, 21900206, 16713569]; ZNF24 [HPRD, SPIKE; PMID 16169070]

Intercellular roles and location: intracellular

Target: CRMP1
Identifier: Q14194
Protein name: Dihydropyrimidinase-related protein 1